# N-fatty acyl-L-serine

SwissLipids class SLM:000782233.
Parent class: N-(fatty acyl)-L-alpha-amino acid
Formula: C4H5NO4R
SMILES: C(*)(=O)N[C@H](C([O-])=O)CO
ChEBI: CHEBI:149698
Lipid structures in the class: 1